EC 1.3.5.1: succinate dehydrogenase (BRENDA) (part 7 of 12)

MacKenzie, E.D.; Selak, M.A.; Tennant, D.A.; Payne, L.J.; Crosby, S.; Frederiksen, C.M.; Watson, D.G.; Gottlieb, E. Cell-permeating alpha-ketoglutarate derivatives alleviate pseudohypoxia in succinate dehydrogenase-deficient cells (2007), Mol. Cell. Biol., 27, 3282-3289.
Organisms: Homo sapiens
Natural substrates and products: succinate + ubiquinone -> fumarate + ubiquinol (the enzyme is part of the tricarboxylic acid cycle, it is also a tumor suppressor. Succinate stabilizes and activates hypoxia-inducible factor HIFalpha and reversibly and competitively inhibits HIF-prolyl hydroxylase leading to induction of hypoxia in SDH-deficient cells, 2-oxoglutarate overcomes succinate-mediated inhibition of PHD in vitro, overview)
Substrates and products: succinate + ubiquinone -> fumarate + ubiquinol
Cofactors: ubiquinone
Variants: inactivation of SDHD by scrambled and SDHD-targeting small interfering RNA short hairpins, Sc and Di3, expression, succinate dehydrogenase-deficient cells show cell-permeating alpha-ketoglutarate derivatives alleviate pseudohypoxia, overview
Names used: SDH

Roy, R.R.; Matsumoto, A.; Zhong, H.; Ishihara, A.; Edgerton, V.R. Rat alpha- and gamma-motoneuron soma size and succinate dehydrogenase activity are independent of neuromuscular activity level (2007), Muscle Nerve, 36, 234-241.
Organisms: Rattus norvegicus
Substrates and products: succinate + 1-methoxy-5-methylphenazinium methyl sulfate -> fumarate + ?
Cofactors: 1-methoxy-5-methylphenazinium methyl sulfate
Specific activity: enzyme activity in motoneurons of soleus and tibialis anterior muscles, overview
Localisation: membrane; mitochondrion
Source tissue: alpha-motoneuron (from spinal cord); gamma-motoneuron (from spinal cord); muscle (soleus and tibialis anterior muscles)
pH optimum: 7.6 (assay at)
Temperature optimum: 22 °C (assay at room temperature)
Names used: cf. EC 1.3.5.1; cf. EC 1.3.99.1; SDH

Streck, E.L.; Rezin, G.T.; Barbosa, L.M.; Assis, L.C.; Grandi, E.; Quevedo, J. Effect of antipsychotics on succinate dehydrogenase and cytochrome oxidase activities in rat brain (2007), Naunyn Schmiedebergs Arch. Pharmacol., 376, 127-133.
Organisms: Rattus norvegicus
Protein: male Wistar rats
Substrates and products: succinate + oxidized 2,6-dichlorophenolindophenol -> fumarate + reduced 2,6-dichlorophenolindophenol (in presence of phenazine methosulfate); succinate + oxidized 2,6-dichlorophenolindophenol -> fumarate + reduced 2,6-dichloroindophenol (in presence of phenazine methosulfate)
Cofactors: 2,6-dichlorophenolindophenol (in presence of phenazine methosulfate)
Activators (+): aripiprazole (chronic administration of the antipsychotic agent, increases SDH activity in the prefrontal cortex at high doses of 20 mg/kg body weight)
Inhibitors (-): clozapine (chronic administration of the antipsychotic agent, inhibit SDH activity only in the striatum); haloperidol (chronic administration of the antipsychotic agent, inhibits SDH activity in the hippocampus and striatum but not in the cerebellum, cortex, and prefrontal cortex); olanzapine (chronic administration of the antipsychotic agent, inhibits SDH activity only in the cerebellum, but not in the hippocampus, striatum, cortex, and prefrontal cortex)
Localisation: mitochondrion
Source tissue: brain
pH optimum: 7.4 (assay at)
Temperature optimum: 30 °C (assay at)
Names used: cf. EC 1.3.5.1; cf. EC 1.3.99.1; SDH

Mizutani, M.; Nakae, Y.; Ohno, N. Quantitative assessment of succinate dehydrogenase activity of rat lateral pterygoid muscle in undecalcified fresh-frozen section (2007), Okajimas Folia Anat. Jpn., 84, 19-24.
Organisms: Rattus norvegicus
Protein: male Wistar rats
Specific activity: mean initial reaction velocities in four areas of lateral pterygoid muscle from rat brain, overview
Localisation: mitochondrion
Source tissue: muscle (lateral pterygoid muscle in the head, activity in single muscle fibers in situ, the activity is higher in the upper and lateral areas than in the medial and lower areas, overview)
Names used: cf. EC 1.3.5.1; cf. EC 1.3.99.1; SDH

Iwata, F.; Shinjyo, N.; Amino, H.; Sakamoto, K.; Islam, M.K.; Tsuji, N.; Kita, K. Change of subunit composition of mitochondrial complex II (succinate-ubiquinone reductase/quinol-fumarate reductase) in Ascaris suum during the migration in the experimental host (2008), Parasitol. Int., 57, 54-61.
Organisms: Ascaris suum
Cofactors: cytochrome b
Function: metabolism (enzymatic activity, quinone content and complex II subunit composition in mitochondria of lung stage L3 (LL3) Ascaris suum larvae is examined. Lung stage L3 Ascaris suum larvae mitochondria show higher quinolfumarate reductase activity than mitochondria of Ascaris suum at other stages. Ubiquinone content in lung stage L3 larvae mitochondria is more abundant than rhodoquinone. It is shown that lung stage L3 larvae mitochondria contain larval flavoprotein subunit (Fp) and adult flavoprotein subunit at a ratio of 1:0.56, and that most lung stage L3 larvae cytochrome b containing subunits CybS are of the adult form. This clearly indicates that the rearrangement of complex II begins with a change in the isoform of the anchor CybS subunit, followed by a similar change in the Fp subunit)
Localisation: mitochondrion (mitochondria from L3 larvae and adult Ascaris suum muscle are prepared)
Source tissue: larva; muscle (muscle from adult stage)
Subunits: it is shown that lung stage L3 larvae mitochondria contain larval flavoprotein subunit (Fp) and adult flavoprotein subunit at a ratio of 1:0.56, and that most lung stage L3 larvae cytochrome b containing subunits CybS are of the adult form. This clearly indicates that the rearrangement of complex II begins with a change in the isoform of the anchor CybS subunit, followed by a similar change in the Fp subunit
pH optimum: 7.5 (assay at)
Temperature optimum: 25 °C (assay at)
Names used: complex II; SQR; succinate-quinone oxidoreductase

Baysal, B.E. A recurrent stop-codon mutation in succinate dehydrogenase subunit B gene in normal peripheral blood and childhood T-cell acute leukemia (2007), PLoS ONE, 2, e436.
Organisms: Homo sapiens
Natural substrates and products: germline mutations in the SDHB, SDHC or SDHD genes cause hereditary paraganglioma tumors which show constitutive activation of homeostatic mechanisms induced by oxygen deprivation/hypoxia, overview; succinate + ubiquinone -> fumarate + ubiquinol
Cofactors: ubiquinone
Localisation: mitochondrion
Source tissue: B-lymphocyte; JURKAT cell; T-cell (CD4+); T-lymphocyte; TALL-104 cell
Variants: determination of distinct heterozygous SDHB missense DNA mutations, the mutational mechanism targeting SDHB is operational in T-cell acute leukemia, overview; R46X (naturally ocurring mutations, the recurrent stop-codon mutation in succinate dehydrogenase subunit B gene might play a role in cellular pre-adaptation to hypoxia in normal peripheral blood and childhood T-cell acute leukemia, overview)
Cloning: gene SDHB, chromoslomal location at 1p36.13, DNA and amino acid sequence determination and analysis of wild-type and mutant enzymes

Yu, J.; Wang, S.; Li, W.; Dai, G.; Xu, S.; He, Z.; Peng, X.; Zhou, S.; Liu, X. Cloning, expression and protective immunity evaluation of the full-length cDNA encoding succinate dehydrogenase iron-sulfur protein of Schistosoma japonicum (2007), Sci. China C Life Sci., 50, 221-227.
Organisms: Schistosoma japonicum, Schistosoma japonicum Chinese
Protein: Chinese strain [Schistosoma japonicum, Schistosoma japonicum Chinese]
Natural substrates and products: female BALB/c mice vaccinated with recombinant Schistiosoma japonicum succinate dehydrogenase iron-sulfur protein all revealed high levels of specific antibody and significant reduction in worm burden, liver eggs per gram, fecal eggs per gram and intrauterine eggs, compared to non-vaccinated mice, overview [Schistosoma japonicum, Schistosoma japonicum Chinese]
Subunits: x * 32000, recombinant SDISP, SDS-PAGE [Schistosoma japonicum]
Molecular weight: 32000 Da (x * 32000, recombinant SDISP, SDS-PAGE) [Schistosoma japonicum]
Cloning: cDNA encoding succinate dehydrogenase iron-sulfur protein SDISP, DNA and amino acid sequence determination and analysis, expression in Escherichia coli strains M15 and Y1090 [Schistosoma japonicum]
Application: medicine (the succinate dehydrogenase iron-sulfur protein is a promising candidate for a partially protective vaccination against Schistosoma, SjSDISP vaccine may primarily play a role in anti-embryonation or anti-fecundity immunity) [Schistosoma japonicum]
Names used: SDISP [Schistosoma japonicum]; succinate dehydrogenase iron-sulfur protein [Schistosoma japonicum]

Shimizu, H.; Nihei, C.; Inaoka, D.K.; Mogi, T.; Kita, K.; Harada, S. Screening of detergents for solubilization, purification and crystallization of membrane proteins: a case study on succinate:ubiquinone oxidoreductase from Escherichia coli (2008), Acta Crystallogr. Sect. F, 64, 858-862.
Organisms: Escherichia coli
Localisation: inner membrane (succinate-quinone oxidoreductase is solubilized and purified from Escherichia coli inner membranes)
Crystal structure: crystallization conditions are screened for succinate-quinone oxidoreductase that is solubilized and purified using 2.5% (w/v) sucrose monolaurate and 0.5% (w/v) Lubrol PX, respectively, and two different crystal forms are obtained in the presence of detergent mixtures composed of n-alkyl-oligoethylene glycol monoether and n-alkyl-maltoside. Crystallization takes place before detergent phase separation occurrs and the type of detergent mixture affects the crystal form
Cloning: expressed in Escherichia coli K12 strain
Purification: succinate-quinone oxidoreductase is solubilized and purified using detergents 2.5% (w/v) sucrose monolaurate and 0.5% (w/v) Lubrol PX
Names used: SQR; succinate:ubiquinone oxidoreductase

Balietti, M.; Fattoretti, P.; Giorgetti, B.; Casoli, T.; Di Stefano, G.; Solazzi, M.; Platano, D.; Aicardi, G.; Bertoni-Freddari, C. A ketogenic diet increases succinic dehydrogenase activity in aging cardiomyocytes (2009), Ann. N. Y. Acad. Sci., 1171, 377-384.
Organisms: Rattus norvegicus
Substrates and products: succinate + ferricyanide -> fumarate + ferrocyanide (the assay is based on the reduction of ferricyanide to ferrocyanide by SDH activity and on the coupled capture of ferrocyanide by copper. The granular reaction product (copperferrocyanide) is highly electron opaque and is confined exclusively to the mitochondrial membranes.The use of a chelating agent in the incubating medium prevents the diffusion of the dark spots and guarantees their precise localization at the site of SDH activity)
Activators (+): medium-chain triglycerides ketogenic diet (cytochemical investigation of SDH activity in cardiomyocytes of late adult rats fed for 8 weeks with a medium-chain triglycerides ketogenic diet is performed. Young, age-matched and old animals fed with a standard chow are used as controls. It is shown that the medium-chain triglycerides ketogenic diet intake partially recovers age-related decrease of SDH activity and increases the myocardial area occupied by metabolically active mitochondria. These effects might counteract metabolic alterations leading to apoptosis-induced myocardial atrophy and failure during aging)
Localisation: mitochondrion
Source tissue: heart
pH optimum: 7.6 (assay at)
Temperature optimum: 37 °C (assay at)
Names used: SDH; succinate dehydrogenase

Pessanha, M.; Rothery, E.L.; Miles, C.S.; Reid, G.A.; Chapman, S.K.; Louro, R.O.; Turner, D.L.; Salgueiro, C.A.; Xavier, A.V. Tuning of functional heme reduction potentials in Shewanella fumarate reductases (2009), Biochim. Biophys. Acta, 1787, 113-120.
Organisms: Shewanella frigidimarina, Shewanella frigidimarina NCIMB400, Shewanella oneidensis, Shewanella oneidensis MR-1 / ATCC 700550
Protein: NCIMB400 [Shewanella frigidimarina, Shewanella frigidimarina NCIMB400]; MR-1 [Shewanella oneidensis, Shewanella oneidensis MR-1 / ATCC 700550]
Cofactors: FAD (proteins displays two redox active domains, one containing four c-type hemes (I-IV) and another containing FAD at the catalytic site. Redox titrations followed by NMR and visible spectroscopies are applied to investigate the properties that allow a chain of single-electron co-factors to sustain the activity of a multielectron catalytic site. The results show that the redox behaviour of fumarate reductases is dominated by a strong interaction between hemes II and III. This interaction facilitates a sequential transfer of two electrons from the heme domain to FAD via heme IV) [Shewanella oneidensis, Shewanella frigidimarina]; heme (proteins displays two redox active domains, one containing four c-type hemes (I-IV) and another containing FAD at the catalytic site. Redox titrations followed by NMR and visible spectroscopies are applied to investigate the properties that allow a chain of single-electron co-factors to sustain the activity of a multielectron catalytic site. The results show that the redox behaviour of fumarate reductases is dominated by a strong interaction between hemes II and III. This interaction facilitates a sequential transfer of two electrons from the heme domain to FAD via heme IV) [Shewanella oneidensis, Shewanella frigidimarina]
Names used: fumarate reductase [Shewanella oneidensis, Shewanella frigidimarina]

Maklashina, E.; Rajagukguk, S.; McIntire, W.S.; Cecchini, G. Mutation of the heme axial ligand of Escherichia coli succinate-quinone reductase: Implications for heme ligation in mitochondrial complex II from yeast (2010), Biochim. Biophys. Acta, 1797, 747-754.
Organisms: Escherichia coli
Substrates and products: succinate + phenazine ethosulfate -> fumarate + reduced phenazine ethosulfate; succinate + ubiquinone -> fumarate + ubiquinol
Cofactors: flavin adenine dinucleotide
KM: 0.0025 mM for ubiquinone (wild-type SQR); 0.01 mM for ubiquinone (mutant H71Y); 0.012 mM for ubiquinone (mutant H71Y); 0.013 mM for ubiquinone (mutant H71Y/A72C)
Variants: H71C (role of a Cys residue in Escherichia coli SdhD for heme b coordination is examined. H71C mutant is created to mimic the TyrCys motif found in yeast Sdh4p. Mutant H71C results in a protein that retains penta-coordinated heme b indicating that Cys is not able to provide coordination for the heme in Escherichia coli SQR even in its optimal structural position. Km (ubiquinone): 0.012 mM compared to 0.0025 mM wild-type. H71C and Y71C72 mutants show higher phenazine ethosulfate or ubiquinone reductase activities than mutant H71Y. Mutant H71C retains 43% of ubiquinone reductase activity compared to wild-type SQR, quinone reductase activity is impaired to a greater extent than its succinate-oxidase activity measured with phenazine ethosulfate); H71Y (mutant lacks heme. Km (ubiquinone): 0.01 mM compared to 0.0025 mM wild-type, lower ubiquinone or phenazine ethosulfate reductase activity compared to mutant H71C or double mutant H71Y/A72C); H71Y/A72C (role of a Cys residue in Escherichia coli SdhD for heme b coordination is examined. H71C mutant is created to mimic the TyrCys motif found in yeast Sdh4p. Double mutant assembles within the membrane but without heme, and it retains the ability to reduce quinone. Km (ubiquinone): 0.013 mM compared to 0.0025 mM wild-type. H71C and Y71C72 mutants show higher phenazine ethosulfate or ubiquinone reductase activities than mutant H71Y. The Y71C72 double mutant shows significant improvement in its activity compared to H71Y or H71C)
pH optimum: 8 (assay at)
Temperature optimum: 30 °C (assay at)
Cloning: expressed in Escherichia coli strain DW35
Names used: SdhD (succinate dehydrogenase subunit that also coordinate the low spin hexa-coordinated heme b); SQR

Selby, T.P.; Hughes, K.A.; Rauh, J.J.; Hanna, W.S. Synthetic atpenin analogs: Potent mitochondrial inhibitors of mammalian and fungal succinate-ubiquinone oxidoreductase (2010), Bioorg. Med. Chem. Lett., 20, 1665-1668.
Organisms: Bos taurus, Parastagonospora nodorum
Substrates and products: succinate + decylubiquinone -> fumarate + decylubiquinol [Bos taurus, Parastagonospora nodorum]
Inhibitors (-): (2,4-dihydroxy-5,6-dimethoxypyridin-3-yl)(3-phenoxyphenyl)methanone [Bos taurus, Parastagonospora nodorum]; (4-chlorophenyl)(2,4-dihydroxy-5,6-dimethoxypyridin-3-yl)methanone [Bos taurus, Parastagonospora nodorum]; 1-(2,4-dihydroxy-5,6-dimethoxypyridin-3-yl)-2,2-diphenylethanone [Bos taurus, Parastagonospora nodorum]; 1-(2,4-dihydroxy-5,6-dimethoxypyridin-3-yl)-2,6-dimethylhept-5-en-1-one [Bos taurus, Parastagonospora nodorum]; 1-(2,4-dihydroxy-5,6-dimethoxypyridin-3-yl)-2-ethylhexan-1-one [Bos taurus, Parastagonospora nodorum]; 1-(2,4-dihydroxy-5,6-dimethoxypyridin-3-yl)-2-methylbutan-1-one [Bos taurus, Parastagonospora nodorum]; 1-(2,4-dihydroxy-5,6-dimethoxypyridin-3-yl)-2-methylhexan-1-one [Bos taurus, Parastagonospora nodorum]; 1-(2,4-dihydroxy-5,6-dimethoxypyridin-3-yl)-2-methylundecan-1-one [Bos taurus, Parastagonospora nodorum]; 1-(2,4-dihydroxy-5,6-dimethoxypyridin-3-yl)-2-phenylpropan-1-one [Bos taurus, Parastagonospora nodorum]; 2,3-dimethoxy-5-(2-methylbutanoyl)pyridin-4(1H)-one [Bos taurus, Parastagonospora nodorum]; 2,3-dimethoxy-5-(naphthalen-2-ylcarbonyl)pyridin-4(1H)-one [Bos taurus, Parastagonospora nodorum]; 2,3-dimethoxy-5-[(2-phenoxyphenyl)carbonyl]pyridin-4(1H)-one [Bos taurus, Parastagonospora nodorum]; 2,3-dimethoxy-5-[(3-phenoxyphenyl)carbonyl]pyridin-4(1H)-one [Bos taurus, Parastagonospora nodorum]; 2,3-dimethoxy-5-[(4-methoxyphenyl)carbonyl]pyridin-4(1H)-one [Bos taurus, Parastagonospora nodorum]; 2,3-dimethoxy-5-[(4-phenoxyphenyl)carbonyl]pyridin-4(1H)-one [Bos taurus, Parastagonospora nodorum]; 2-bromo-3-[(4-chlorophenyl)carbonyl]-5,6-dimethoxypyridin-4(1H)-one [Bos taurus, Parastagonospora nodorum]; 3-(4-tert-butylphenyl)-1-(2,4-dihydroxy-5,6-dimethoxypyridin-3-yl)-2-methylpropan-1-one [Bos taurus, Parastagonospora nodorum]; 3-[(4-chlorophenyl)carbonyl]-2,5,6-trimethoxypyridin-4(1H)-one [Bos taurus, Parastagonospora nodorum]; 3-[(4-chlorophenyl)carbonyl]-5,6-dimethoxy-2-methylpyridin-4(1H)-one [Bos taurus, Parastagonospora nodorum]; 3-[(4-chlorophenyl)carbonyl]-5,6-dimethoxypyridine-2,4-diyl diacetate [Bos taurus, Parastagonospora nodorum]; 3-[(4-chlorophenyl)carbonyl]-5,6-dimethoxypyridine-2,4-diyl dimethanesulfonate [Bos taurus, Parastagonospora nodorum]; 5-(biphenyl-4-ylcarbonyl)-2,3-dimethoxypyridin-4(1H)-one [Bos taurus, Parastagonospora nodorum]; 5-[(2-chlorophenyl)carbonyl]-2,3-dimethoxypyridin-4(1H)-one [Bos taurus, Parastagonospora nodorum]; 5-[(3-chlorophenyl)carbonyl]-2,3-dimethoxypyridin-4(1H)-one [Bos taurus, Parastagonospora nodorum]; 5-[(4-chlorophenyl)carbonyl]-2,3-dimethoxypyridin-4(1H)-one [Bos taurus, Parastagonospora nodorum]; atpenin A5 [Bos taurus, Parastagonospora nodorum]; boscalid [Bos taurus, Parastagonospora nodorum]; cyclohexyl(2,4-dihydroxy-5,6-dimethoxypyridin-3-yl)methanone [Bos taurus, Parastagonospora nodorum]
IC50: 0.000003 mM for 1-(2,4-dihydroxy-5,6-dimethoxypyridin-3-yl)-2-methylundecan-1-one [Bos taurus]; 0.000004 mM for atpenin A5 [Bos taurus]; 0.000004 mM for 1-(2,4-dihydroxy-5,6-dimethoxypyridin-3-yl)-2-methylundecan-1-one [Parastagonospora nodorum]; 0.00001 mM for 1-(2,4-dihydroxy-5,6-dimethoxypyridin-3-yl)-2,6-dimethylhept-5-en-1-one [Bos taurus]; 0.00001 mM for 1-(2,4-dihydroxy-5,6-dimethoxypyridin-3-yl)-2-phenylpropan-1-one [Bos taurus]; 0.00001 mM for 3-(4-tert-butylphenyl)-1-(2,4-dihydroxy-5,6-dimethoxypyridin-3-yl)-2-methylpropan-1-one [Bos taurus]; 0.000011 mM for atpenin A5 [Parastagonospora nodorum]; 0.00002 mM for 1-(2,4-dihydroxy-5,6-dimethoxypyridin-3-yl)-2-methylhexan-1-one [Bos taurus]; 0.000024 mM for 3-(4-tert-butylphenyl)-1-(2,4-dihydroxy-5,6-dimethoxypyridin-3-yl)-2-methylpropan-1-one [Parastagonospora nodorum]; 0.000051 mM for 1-(2,4-dihydroxy-5,6-dimethoxypyridin-3-yl)-2,6-dimethylhept-5-en-1-one [Parastagonospora nodorum]; 0.0001 mM for 1-(2,4-dihydroxy-5,6-dimethoxypyridin-3-yl)-2-methylbutan-1-one [Bos taurus]; 0.00011 mM for (2,4-dihydroxy-5,6-dimethoxypyridin-3-yl)(3-phenoxyphenyl)methanone [Bos taurus]; 0.000122 mM for 1-(2,4-dihydroxy-5,6-dimethoxypyridin-3-yl)-2-methylhexan-1-one [Parastagonospora nodorum]; 0.00013 mM for cyclohexyl(2,4-dihydroxy-5,6-dimethoxypyridin-3-yl)methanone [Bos taurus]; 0.00013 mM for 1-(2,4-dihydroxy-5,6-dimethoxypyridin-3-yl)-2-ethylhexan-1-one [Bos taurus]; 0.000234 mM for 1-(2,4-dihydroxy-5,6-dimethoxypyridin-3-yl)-2-ethylhexan-1-one [Parastagonospora nodorum]; 0.000245 mM for boscalid [Parastagonospora nodorum]; 0.000299 mM for 1-(2,4-dihydroxy-5,6-dimethoxypyridin-3-yl)-2-phenylpropan-1-one [Parastagonospora nodorum]; 0.00033 mM for (4-chlorophenyl)(2,4-dihydroxy-5,6-dimethoxypyridin-3-yl)methanone [Bos taurus]; 0.00045 mM for 2,3-dimethoxy-5-[(3-phenoxyphenyl)carbonyl]pyridin-4(1H)-one [Bos taurus]; 0.00049 mM for 2,3-dimethoxy-5-[(4-phenoxyphenyl)carbonyl]pyridin-4(1H)-one [Bos taurus]; 0.00063 mM for 1-(2,4-dihydroxy-5,6-dimethoxypyridin-3-yl)-2,2-diphenylethanone [Bos taurus]; 0.0008 mM for 5-(biphenyl-4-ylcarbonyl)-2,3-dimethoxypyridin-4(1H)-one [Bos taurus]; 0.00127 mM for 2-bromo-3-[(4-chlorophenyl)carbonyl]-5,6-dimethoxypyridin-4(1H)-one [Bos taurus]; 0.00178 mM for cyclohexyl(2,4-dihydroxy-5,6-dimethoxypyridin-3-yl)methanone [Parastagonospora nodorum]; 0.00179 mM for boscalid [Bos taurus]; 0.00194 mM for 2-bromo-3-[(4-chlorophenyl)carbonyl]-5,6-dimethoxypyridin-4(1H)-one [Parastagonospora nodorum]; 0.00233 mM for (2,4-dihydroxy-5,6-dimethoxypyridin-3-yl)(3-phenoxyphenyl)methanone [Parastagonospora nodorum]; 0.00258 mM for 1-(2,4-dihydroxy-5,6-dimethoxypyridin-3-yl)-2-methylbutan-1-one [Parastagonospora nodorum]; 0.00275 mM for 5-(biphenyl-4-ylcarbonyl)-2,3-dimethoxypyridin-4(1H)-one [Parastagonospora nodorum]; 0.00298 mM for 2,3-dimethoxy-5-[(3-phenoxyphenyl)carbonyl]pyridin-4(1H)-one [Parastagonospora nodorum]; 0.0034 mM for 5-[(4-chlorophenyl)carbonyl]-2,3-dimethoxypyridin-4(1H)-one [Bos taurus]; 0.00408 mM for 2,3-dimethoxy-5-[(4-phenoxyphenyl)carbonyl]pyridin-4(1H)-one [Parastagonospora nodorum]; 0.00656 mM for 5-[(3-chlorophenyl)carbonyl]-2,3-dimethoxypyridin-4(1H)-one [Bos taurus]; 0.0128 mM for 2,3-dimethoxy-5-(naphthalen-2-ylcarbonyl)pyridin-4(1H)-one [Bos taurus]; 0.0138 mM for 3-[(4-chlorophenyl)carbonyl]-5,6-dimethoxy-2-methylpyridin-4(1H)-one [Bos taurus]; 0.0139 mM for 3-[(4-chlorophenyl)carbonyl]-5,6-dimethoxy-2-methylpyridin-4(1H)-one [Parastagonospora nodorum]; 0.0207 mM for 2,3-dimethoxy-5-(naphthalen-2-ylcarbonyl)pyridin-4(1H)-one [Parastagonospora nodorum]; 0.0267 mM for 5-[(4-chlorophenyl)carbonyl]-2,3-dimethoxypyridin-4(1H)-one [Parastagonospora nodorum]; 0.03 mM for 2,3-dimethoxy-5-(2-methylbutanoyl)pyridin-4(1H)-one (value above) [Bos taurus, Parastagonospora nodorum]; 0.03 mM for 5-[(2-chlorophenyl)carbonyl]-2,3-dimethoxypyridin-4(1H)-one (value above) [Bos taurus, Parastagonospora nodorum]; 0.03 mM for 2,3-dimethoxy-5-[(2-phenoxyphenyl)carbonyl]pyridin-4(1H)-one (value above) [Bos taurus, Parastagonospora nodorum]
IC50: 0.03 mM for 5-[(3-chlorophenyl)carbonyl]-2,3-dimethoxypyridin-4(1H)-one (value above) [Parastagonospora nodorum]; 0.03 mM for 2,3-dimethoxy-5-[(4-methoxyphenyl)carbonyl]pyridin-4(1H)-one (value above) [Bos taurus, Parastagonospora nodorum]; 0.03 mM for (4-chlorophenyl)(2,4-dihydroxy-5,6-dimethoxypyridin-3-yl)methanone (value above) [Parastagonospora nodorum]; 0.03 mM for 1-(2,4-dihydroxy-5,6-dimethoxypyridin-3-yl)-2,2-diphenylethanone (value above) [Parastagonospora nodorum]; 0.03 mM for 3-[(4-chlorophenyl)carbonyl]-2,5,6-trimethoxypyridin-4(1H)-one (value above) [Bos taurus, Parastagonospora nodorum]; 0.03 mM for 3-[(4-chlorophenyl)carbonyl]-5,6-dimethoxypyridine-2,4-diyl diacetate (value above) [Bos taurus, Parastagonospora nodorum]; 0.03 mM for 3-[(4-chlorophenyl)carbonyl]-5,6-dimethoxypyridine-2,4-diyl dimethanesulfonate (value above) [Bos taurus, Parastagonospora nodorum]
Localisation: mitochondrion (mitochondria from Septoria nodorum are prepared) [Parastagonospora nodorum]; mitochondrion (mitochondrion from bovine heart are prepared) [Bos taurus]
Source tissue: heart [Bos taurus]
Names used: SQR [Bos taurus, Parastagonospora nodorum]; succinate-quinone oxidoreductase [Bos taurus, Parastagonospora nodorum]

Gawryluk, R.M.; Gray, M.W. A split and rearranged nuclear gene encoding the iron-sulfur subunit of mitochondrial succinate dehydrogenase in Euglenozoa (2009), BMC Res. Notes, 2, 16.
Organisms: Euglena gracilis, Reclinomonas americana, Trypanosoma brucei
Function: physiological function (the iron-sulfur subunit (SdhB) of mitochondrial succinate dehydrogenase is encoded by a split and rearranged nuclear gene in Euglena gracilis and trypanosomatids, an example of a rare genomic character. The two subgenic modules are transcribed independently and the resulting mRNAs appear to be independently translated, with the two protein products imported into mitochondria, based on the presence of predicted mitochondrial targeting peptides. Although the inferred protein sequences are in general very divergent from those of other organisms, all of the required iron-sulfur cluster-coordinating residues are present. Moreover, the discontinuity in the euglenozoan SdhB sequence occurs between the two domains of a typical, covalently continuous SdhB, consistent with the inference that the euglenozoan half proteins are functional) [Euglena gracilis, Trypanosoma brucei, Reclinomonas americana]
Localisation: mitochondrion [Euglena gracilis, Trypanosoma brucei, Reclinomonas americana]; mitochondrion (based on the presence of a predicted mitochondrial targeting peptides the protein is imported into mitochondria) [Euglena gracilis]
Application: molecular biology (the iron-sulfur subunit (SdhB) of mitochondrial succinate dehydrogenase is encoded by a split and rearranged nuclear gene in Euglena gracilis. The two subgenic modules are transcribed independently and the resulting mRNAs appear to be independently translated, with the two protein products imported into mitochondria. The discovery of this unique molecular marker provides evidence for the monophyly of Euglenozoa that is independent of evolutionary models) [Euglena gracilis]; molecular biology (the splitting of sdhB in Euglena and trypanosomatids is an example of a unique molecular character that specifically unites these two phylogenetic groups) [Euglena gracilis, Trypanosoma brucei, Reclinomonas americana]
Names used: SDHB (iron-sulfur subunit (SdhB) of mitochondrial succinate dehydrogenase) [Euglena gracilis, Trypanosoma brucei, Reclinomonas americana]

Huang, K.T.; Dobrovic, A.; Fox, S.B. No evidence for promoter region methylation of the succinate dehydrogenase and fumarate hydratase tumour suppressor genes in breast cancer (2009), BMC Res. Notes, 2, 194.
Organisms: Homo sapiens
Application: medicine (no DNA methylation is identified in the promoter regions of the succinate dehydrogenase A, B, C, D and fumarate hydratase genes in 72 breast carcinomas and 10 breast cancer cell lines using methylation sensitive high resolution melting which detects both homogeneous and heterogeneous methylation, implying that that inactivation via DNA methylation of the promoter CpG islands of SDH and fumarate hydratase is unlikely to play a major role in sporadic breast carcinomas)
Names used: SDH; succinate dehydrogenase

Prasad, P.; Kant, J.A.; Wills, M.; OLeary, M.; Lovvorn, H.; Yang, E. Loss of heterozygosity of succinate dehydrogenase B mutation by direct sequencing in synchronous paragangliomas (2009), Cancer genet. Cytogenet., 192, 82-85.
Organisms: Homo sapiens
Function: malfunction (the presentation of three synchronous extra-adrenal abdominal paragangliomas in an adolescent boy who carries a germline mutation in the SDHB gene are reported. Loss of heterozygosity of this allele is demonstrated by direct sequencing of DNA from two of his tumors, confirming loss of tumor suppressor function in the pathogenesis of these paragangliomas)
Names used: SDHB; succinate dehydrogenase B

Richalet, J.P.; Gimenez-Roqueplo, A.P.; Peyrard, S.; Venisse, A.; Marelle, L.; Burnichon, N.; Bouzamondo, A.; Jeunemaitre, X.; Azizi, M.; Elghozi, J.L. A role for succinate dehydrogenase genes in low chemoresponsiveness to hypoxia? (2009), Clin. Auton. Res., 19, 335-342.
Organisms: Homo sapiens
Function: malfunction (the frequency of polymorphisms of SDHs, hypoxia-inducible factor type 1 and angiotensin converting enzyme genes is compared between 40 subjects with intolerance to high altitude and a low hypoxic ventilatory response at exercise and 41 subjects without intolerance to high altitude and a high hypoxic ventilatory. No significant association between low or high hypoxic ventilatory response and the allele frequencies for nine single nucleotide polymorphisms in the SDHD and SDHB genes, the ACE insertion/deletion polymorphism and four single nucleotide polymorphisms in the hypoxia-inducible factor type 1 a gene is found. No clear association is found between gene variants involved in oxygen sensing and chemoresponsiveness, although some mutations in the SDHB and SDHD genes deserve further investigations in a larger population)
Names used: SDH; succinate dehydrogenase

Ando, A.; Sakuradani, E.; Horinaka, K.; Ogawa, J.; Shimizu, S. Transformation of an oleaginous zygomycete Mortierella alpina 1S-4 with the carboxin resistance gene conferred by mutation of the iron-sulfur subunit of succinate dehydrogenase (2009), Curr. Genet., 55, 349-356.
Organisms: Mortierella alpina
Protein: C4T9C3
Metals and ions: 3Fe-4S center (sdhB gene encodes an ironsulfur subunit of succinate dehydrogenase)
Variants: H243L (an amino-acid substitution of a highly conserved histidine residue within the third cysteine-rich cluster of SdhB replaced by a leucine residue confers carboxin resistance to the organism)
Cloning: expressed in Mortierella alpina 1S-4
Application: biotechnology (a new host-vector system for Mortierella alpina 1S-4, zygomycetes, on the basis of self-cloning for the industrial application of Mortierella transformants is developed. Transformants expressing the Escherichia coli uidA gene encoding beta-glucuronidase by using the mutant H243L as the selectable marker (leading to to carboxin resistance))
Names used: SDHB; SDHB (sdhB gene encodes an iron-sulfur subunit of succinate dehydrogenase)

Saito, T.; Saito, Y.; Matsumura, K.; Tsubota, Y.; Maniwa, T.; Kaneda, H.; Minami, K.; Sakaida, N.; Uemura, Y.; Kawa, G.; Yamamoto, N.; Fujii, Y.; Isobe, K.; Kawakami, Y.; Matsuda, T.; Takekoshi, K. Novel mutation (L157X) in the succinate dehydrogenase B gene (SDHB) in a Japanese family with abdominal paraganglioma following lung metastasis (2009), Endocr. J., 56, 451-458.
Organisms: Homo sapiens
Variants: L157X (the case of a novel SDHB mutation (L157X) in a Japanese patient with abdominal paraganglioma following malignant lung metastasis is reported. Novel mutation is a nonsense mutation, resulting in a truncated protein. In addition, an asymptomatic carrier of the SDHB mutation in this family is identified)
Names used: succinate dehydrogenase

He, J.; Makey, D.; Fojo, T.; Adams, K.T.; Havekes, B.; Eisenhofer, G.; Sullivan, P.; Lai, E.W.; Pacak, K. Successful chemotherapy of hepatic metastases in a case of succinate dehydrogenase subunit B-related paraganglioma (2009), Endocrine, 36, 189-193.
Organisms: Homo sapiens
Application: medicine (an SDHB-related pheochromocytoma/paragangliomas patient is presented bearing a SDHB gene mutation with extensive tumor burden, numerous organ lesions, and rapidly growing tumors, which responded extremely well to cyclophosphamide, vincristine, and dacarbazine combination chemotherapy)
Names used: SDHB; succinate dehydrogenase subunit B